MNXR163935: reaction in the MetaNetX namespace

Reaction: a 71,71-dihydroxybacteriochlorophyllide d + 5'-deoxyadenosine + H(+) + L-methionine = a 71-hydroxybacteriochlorophyllide d + S-adenosyl-L-methionine + H2O
Mass and charge balanced.
Compounds:
- a 71,71-dihydroxybacteriochlorophyllide d (MNXM1096735; metacycM:7-dihydroxy-bacteriochlorophyllide-d), C33H29MgN4O6*3, charge -2, SMILES [*]CC1=C2C(=O)[CH-]C3=C2N2C1=CC1=N4C(=CC5=C(C(C)O)C(C)=C6C=C7[C@@H](C)[C@H](CCC(=O)[O-])C3=N7~[Mg]2~4N65)C(C(O)O)=C1CC([*])[*]
- 5'-deoxyadenosine (MNXM1103313; chebi:17319), C10H13N5O3, charge 0, SMILES C[C@H]1O[C@@H](N2C=NC3=C2N=CN=C3N)[C@H](O)[C@@H]1O
- H(+) (MNXM1; mnx:PROTON), H, charge 1, SMILES [H+]
- L-methionine (MNXM738804; chebi:57844), C5H11NO2S, charge 0, SMILES CSCC[C@H]([NH3+])C(=O)[O-]
- a 71-hydroxybacteriochlorophyllide d (MNXM1096736; metacycM:7-hydroxy-bacteriochlorophyllide-d), C33H29MgN4O5*3, charge -2, SMILES [*]CC1=C2C(=O)[CH-]C3=C2N2C1=CC1=N4C(=CC5=C(C(C)O)C(C)=C6C=C7[C@@H](C)[C@H](CCC(=O)[O-])C3=N7~[Mg]2~4N65)C(CO)=C1CC([*])[*]
- S-adenosyl-L-methionine (MNXM1363767; chebi:59789), C15H23N6O5S, charge 1, SMILES C[S+](CC[C@H]([NH3+])C(=O)[O-])C[C@H]1O[C@@H](N2C=NC3=C2N=CN=C3N)[C@H](O)[C@@H]1O
- H2O (WATER; mnx:WATER), H2O, charge 0, SMILES [H]O[H]

The same reaction in each source database:
- MetaCyc RXN-18424: S-adenosyl-L-methionine + a 71-hydroxybacteriochlorophyllide d + H2O => a 71,71-dihydroxybacteriochlorophyllide d + 5'-deoxyadenosine + L-methionine + H+
